2,4,6/3,5-Pentahydroxycyclohexanone <=> D-2,3-Diketo 4-deoxy-epi-inositol + H2O
KEGG reaction R05659

Equation:
2,4,6/3,5-Pentahydroxycyclohexanone <=> D-2,3-Diketo 4-deoxy-epi-inositol + H2O

Compounds:
H2O (C00001, H2O)
2,4,6/3,5-Pentahydroxycyclohexanone (C00691, C6H10O6)
D-2,3-Diketo 4-deoxy-epi-inositol (C06891, C6H8O5)

Substrate-product pairs:
2,4,6/3,5-Pentahydroxycyclohexanone / D-2,3-Diketo 4-deoxy-epi-inositol (RC01448)

Orthologs:
inosose dehydratase (iolE, K03335)

Comment:
genes:iolE
